MNXR122717: RXN-9225.c

Reaction: S-adenosyl-L-homocysteine (MNXM1102167) + H(+) (MNXM1) + 2-methoxy-6-(all-trans-heptaprenyl)phenol (MNXM8067) = S-adenosyl-L-methionine (MNXM1363767) + 3-(all-trans-heptaprenyl)benzene-1,2-diol (MNXM9976)
Mass and charge balanced.
EC numbers: 2.1.1.222 (2-polyprenyl-6-hydroxyphenol methylase)

The same reaction in each source database:
- MetaCyc RXN-9225: S-adenosyl-L-methionine + 3-(all-trans-heptaprenyl)benzene-1,2-diol => H+ + 2-methoxy-6-(all-trans-heptaprenyl)phenol + S-adenosyl-L-homocysteine
- Rhea 44592: 3-(all-trans-heptaprenyl)benzene-1,2-diol + S-adenosyl-L-methionine = 2-methoxy-6-(all-trans-heptaprenyl)phenol + S-adenosyl-L-homocysteine + H(+)
- ModelSEED rxn22481 (RXN-9225.c): S-Adenosyl-L-methionine + 2-heptaprenyl-6-hydroxyphenol = S-Adenosyl-homocysteine + H+ + 2-methoxy-6-(all-trans-heptaprenyl)phenol
